Caption: The network of NCAPG and chemotherapeutic drugs constructed using CTD. CTD comparative toxicogenomics database; vertical arrow: chemotherapeutic drugs decreased the expression of NCAPG
Paper: NCAPG promotes the progression of lung adenocarcinoma via the TGF-β signaling pathway. Yun Wu, et al. Cancer Cell Int. 2021;21:443. PMC8380402, F9
Pathway figure: NCAPG promotes the progression of lung adenocarcinoma via the TGFB signaling pathway
